MNXR107649: 2-methylpropanoyl-CoA:enzyme N6-(dihydrolipoyl)lysine S-(2-methylpropanoyl)transferase

Reaction: 2-methylpropanoyl-CoA (MNXM1104531) + Enzyme N6-(dihydrolipoyl)lysine (MNXM731216) = CoA (MNXM727276) + [Dihydrolipoyllysine-residue (2-methylpropanoyl)transferase] S-(2-methylpropanoyl)dihydrolipoyllysine (MNXM737324)
Not balanced or not checked.
Compounds:
- 2-methylpropanoyl-CoA (MNXM1104531; chebi:57338), C25H38N7O17P3S, charge -4, SMILES CC(C)C(=O)SCCNC(=O)CCNC(=O)[C@H](O)C(C)(C)COP(=O)([O-])OP(=O)([O-])OC[C@H]1O[C@@H](N2C=NC3=C2N=CN=C3N)[C@H](O)[C@@H]1OP(=O)([O-])[O-]
- Enzyme N6-(dihydrolipoyl)lysine (MNXM731216; keggC:C15973), C8H16NOS2*, charge 0, SMILES [*]NC(=O)CCCC[C@@H](S)CCS
- CoA (MNXM727276; chebi:57287), C21H32N7O16P3S, charge -4, SMILES CC(C)(COP(=O)([O-])OP(=O)([O-])OC[C@H]1O[C@@H](N2C=NC3=C2N=CN=C3N)[C@H](O)[C@@H]1OP(=O)([O-])[O-])[C@@H](O)C(=O)NCCC(=O)NCCS
- [Dihydrolipoyllysine-residue (2-methylpropanoyl)transferase] S-(2-methylpropanoyl)dihydrolipoyllysine (MNXM737324; keggC:C15977), C12H22NO2S2*, charge 0, SMILES [*]NC(=O)CCCC[C@@H](S)CCSC(=O)C(C)C
EC numbers: 2.3.1.168 (dihydrolipoyllysine-residue (2-methylpropanoyl)transferase)

The same reaction in each source database:
- KEGG R02662 (2-methylpropanoyl-CoA:enzyme N6-(dihydrolipoyl)lysine S-(2-methylpropanoyl)transferase): 2-Methylpropanoyl-CoA + Enzyme N6-(dihydrolipoyl)lysine <=> CoA + [Dihydrolipoyllysine-residue (2-methylpropanoyl)transferase] S-(2-methylpropanoyl)dihydrolipoyllysine
